Col3a1 (MGI:MGI:88453)
Organism: Mus musculus
Type: Gene Ontology causal activity model

Annotated activities:
- Col3a1 has SMAD binding; input Smad4 [PMID 14559231]
- Col3a1 has SMAD binding; input Smad7 [PMID 14559231]
- Col3a1 has SMAD binding; input Smad3 [PMID 14559231]
- Col3a1 acts causally upstream of or within blood vessel development (occurs in aorta) [PMID 9050868]
- Col3a1 acts causally upstream of or within collagen fibril organization (occurs in aorta) [PMID 9050868]
- Col3a1 acts causally upstream of or within digestive tract development (results in development of intestine) [PMID 9050868]
- Col3a1 acts causally upstream of or within cellular response to amino acid stimulus (occurs in liver) [PMID 20548288]
- Col3a1 has platelet-derived growth factor binding [GO_REF:0000008]
Other statements:
- Col3a1 (located in extracellular matrix (part of lung)) [PMID 2209468]
- Col3a1 (located in extracellular matrix (part of palatal shelf epithelium)) [PMID 8984825]
- Col3a1 (located in extracellular matrix) [PMID 10022501]
- Col3a1 (part of collagen trimer (part of skin)) [PMID 8686743]
- Col3a1 (part of collagen trimer) [PMID 17662583]
- Col3a1 (part of collagen type III trimer) [PMID 7825727]